RTN4 (reticulon 4)
Signalling relations curated in SPIKE. Organism: Homo sapiens.

- Interacts with: BCL2L1 (IP) [PMID 16189514]; MTTP [PMID 17474147]; LRCH4 (IP) [PMID 16189514]; NCOA1 [PMID 17474147]; CERT1 (IP) [PMID 16189514]; FXR2 (IP) [PMID 16189514, 16713569]; RTN3 (IP) [PMID 16189514]; ABL1 [PMID 17474147]; RAB33A (IP) [PMID 16189514]; LRPAP1 (IP) [PMID 16169070]; NAPSA (Y2H) [PMID 16189514]; NAPA (IP) [PMID 16189514]; PRKAB1 (Y2H) [PMID 17145710, 17353931]; SLK [PMID 17474147]; ELL (Y2H) [PMID 17145710]; UQCRC2 (IP) [PMID 16189514]; UQCRC1 (IP) [PMID 16189514]; FYN [PMID 17474147]; SIRT2 (Y2H) [PMID 17145710, 17353931]; SPG21 (IP) [PMID 16189514]; PRR13 (Y2H) [PMID 16169070]; SRC [PMID 17474147]; GBP3 (IP) [PMID 19665976]; PLEKHF2 (IP) [PMID 16189514]; NME2 (Y2H) [PMID 17145710, 17353931]
- Interacts with: CRMP1 (IP) [PMID 16169070]; TRAF6 (Y2H) [PMID 17145710, 17353931]